Pathway figure: Novel Mechanism of Host-Pathogen Interaction through sRNA in Bacterial Outer Membrane Vesicles
Paper: A Novel Mechanism of Host-Pathogen Interaction through sRNA in Bacterial Outer Membrane Vesicles. Katja Koeppen, et al. PLoS Pathog. 2016 Jun;12(6):e1005672. PMC4905634, Fig 8
Text mining of the figure suggests these Homo sapiens genes: TLR6, TLR2, TLR4, TLR10, TLR7, TLR3, ASL, TLR5, TLR9, TLR1, CXCL8, TLR8

Caption: (1) P. aeruginosa (P.a.) resides in the airway mucus layer and produces OMVs. (2) OMVs traverse the mucus layer and reach the airway epithelial cells. (3) Pathogen-associated molecular patterns (PAMPs) on the outside of OMVs induce the host innate immune response by activating the Toll-like receptor and MAP-kinase (TLR/MAPK) signaling pathway. (4) Activation of transcription factors leads to up-regulation of IL-8 mRNA and IL-8 protein secretion. (5) IL-8 is a potent chemoattractant for neutrophils, which infiltrate the lungs and phagocytose P. aeruginosa. (6) OMVs also fuse with and deliver sRNA52320 into cells, which targets the mRNA of MAP-kinases upstream of IL-8, leading to reduced host IL-8 secretion and neutrophil recruitment. sRNA52320-mediated attenuation of the innate immune response to LPS is a novel mechanism of pathogen-host interaction that may facilitate chronic infection by P. aeruginosa.
